cyclohexane-1-carboxylate degradation (anaerobic) (MetaCyc pathway; reactions matched in BKMS-react)

1. cyclohexane-1-carboxylate + coenzyme A + ATP + H2O = H+ + cyclohexane-1-carbonyl-CoA + AMP + phosphate
   enzyme:  (EC 6.2.1)
   note: natural substrates
   ids: MetaCyc R281-RXN
2. cyclohexane-1-carbonyl-CoA + oxidized electron-transfer flavoprotein + H+ = cyclohex-1-ene-1-carbonyl-CoA + reduced electron-transfer flavoprotein
   enzyme: cyclohexane-1-carbonyl-CoA dehydrogenase (electron-transfer flavoprotein) (EC 1.3.8.11)
   note: natural substrates, generic, protein
   ids: MetaCyc R282-RXN
Gene names in square brackets are Swiss-Prot proteins with that EC number.